Riboflavin biosynthesis in Sulfurihydrogenibium sp. (strain YO3AOP1)

Class: Cofactor biosynthesis

Sub-pathway: riboflavin from 2-hydroxy-3-oxobutyl phosphate and 5-amino-6-(D-ribitylamino)uracil
Step 1 of 2: 6,7-dimethyl-8-ribityllumazine synthase, gene ribH (SYO3AOP1_1285), UniProt B2VAC3, EC 2.5.1.78
  (2S)-2-hydroxy-3-oxobutyl phosphate + 5-amino-6-(D-ribitylamino)uracil = 6,7-dimethyl-8-(1-D-ribityl)lumazine + phosphate + 2 H2O + H(+) [RHEA:26152]
  Function: Catalyzes the formation of 6,7-dimethyl-8-ribityllumazine by condensation of 5-amino-6-(D-ribitylamino)uracil with 3,4-dihydroxy-2-butanone 4-phosphate. This is the penultimate step in the biosynthesis of riboflavin.
  Evidence for the pathway: by sequence model
